Reaction: Phosphatidylinositol 4,5-bisphosphate (homo sapiens, C18:1, C18:2) + ATP = Pail345p hs 18 1 18 2 + ADP
Not balanced or not checked.
Compounds:
- Phosphatidylinositol 4,5-bisphosphate (homo sapiens, C18:1, C18:2) (MNXM146605; biggM:pail45p_hs_18_1_18_2)
- ATP (MNXM3; chebi:30616), C10H12N5O13P3, charge -4, SMILES NC1=NC=NC2=C1N=CN2[C@@H]1O[C@H](COP(=O)([O-])OP(=O)([O-])OP(=O)([O-])[O-])[C@@H](O)[C@H]1O
- Pail345p hs 18 1 18 2 (MNXM147554; biggM:pail345p_hs_18_1_18_2)
- ADP (MNXM40333; chebi:456216), C10H12N5O10P2, charge -3, SMILES NC1=NC=NC2=C1N=CN2[C@@H]1O[C@H](COP(=O)([O-])OP(=O)([O-])[O-])[C@@H](O)[C@H]1O

The same reaction in each source database:
- BiGG: ADP C10H12N5O10P2 + H+ + Pail345p hs 18 1 18 2[c] = ATP C10H12N5O13P3 + Phosphatidylinositol 4,5-bisphosphate (homo sapiens, C18:1, C18:2)

Names: PI4P5K 18 1 18 2

Source identifiers: BiGG PI4P5K_18_1_18_2
MetaNetX MNXR102779
